Curated chemical-gene interactions, Comparative Toxicogenomics Database
Organism: organism not stated

The compound results in increased expression of protein:
- ATP2A2 (PMID 12439634)

The compound results in decreased activity of protein:
- CPT1A (PMID 21209018)

Compound: etomoxir (MeSH C054207)
